SLC27A2, solute carrier family 27 (fatty acid transporter), member 2 (Homo sapiens)

Lipid-related gene in the LIPID MAPS Proteome Database (LMP001479). Gene ID 11001. UniProt O14975.

Synonyms: ACSVL1; FACVL1; FATP2; HsT17226; VLACS; VLCS; hFACVL1
Alternate names: very long-chain acyl-CoA synthetase; FATP-2; THCA-CoA ligase; fatty acid transport protein 2; long-chain-fatty-acid--CoA ligase; solute carrier family 27 member 2; very-long-chain acyl-CoA synthetase; very long-chain-fatty-acid-CoA ligase; very long-chain fatty-acid-coenzyme A ligase 1; fatty-acid-coenzyme A ligase, very long-chain 1
Map Location: 15q21.2
EC Number: 6.2.1.-
Summary: The protein encoded by this gene is an isozyme of long-chain fatty-acid-coenzyme A ligase family. Although differing in substrate specificity, subcellular localization, and tissue distribution, all isozymes of this family convert free long-chain fatty acids into fatty acyl-CoA esters, and thereby play a key role in lipid biosynthesis and fatty acid degradation. This isozyme activates long-chain, branched-chain and very-long-chain fatty acids containing 22 or more carbons to their CoA derivatives. It is expressed primarily in liver and kidney, and is present in both endoplasmic reticulum and peroxisomes, but not in mitochondria. Its decreased peroxisomal enzyme activity is in part responsible for the biochemical pathology in X-linked adrenoleukodystrophy. Alternatively spliced transcript variants encoding different isoforms have been found for this gene. [provided by RefSeq, Apr 2009]
Catalytic Activity: ATP + a long-chain fatty acid + CoA = AMP + diphosphate + an acyl-CoA.
Catalytic Activity: ATP + a very-long-chain carboxylic acid + CoA = AMP + diphosphate + an acyl-CoA.
Function: Acyl-CoA synthetase probably involved in bile acid metabolism. Proposed to activate C27 precurors of bile acids to their CoA thioesters derivatives before side chain cleavage via peroxisomal beta-oxidation occurs. In vitro, activates 3-alpha,7- alpha,12-alpha-trihydroxy-5-beta-cholestanate (THCA), the C27 precursor of cholic acid deriving from the de novo synthesis from cholesterol. Does not utilize C24 bile acids as substrates. In vitro, also activates long- and branched-chain fatty acids and may have additional roles in fatty acid metabolism. May be involved in translocation of long-chain fatty acids (LFCA) across membranes (By similarity).
Similarity: Belongs to the ATP-dependent AMP-binding enzyme family.
Subcellular Location: Endoplasmic reticulum membrane; Multi-pass membrane protein. Peroxisome membrane; Multi-pass membrane protein. Note=Peripheral membrane associated with the lumenal side of peroxisomes.
Tissue Specificity: Expressed in liver, kidney, placenta and pancreas.
KEGG pathways: Peroxisome; PPAR signaling pathway
BioCyc pathways: bile acid biosynthesis, neutral pathway; fatty acid alpha-oxidation II
GO function: ATP binding (IEA); enzyme binding (IPI); fatty acid transporter activity (IEA); long-chain fatty acid-CoA ligase activity (IDA); phytanate-CoA ligase activity (IDA); pristanate-CoA ligase activity (IDA); receptor binding (IPI); very long-chain fatty acid-CoA ligase activity (IDA)
GO process: bile acid biosynthetic process (IDA); bile acid metabolic process (TAS); cellular lipid metabolic process (TAS); fatty acid alpha-oxidation (IDA); fatty acid beta-oxidation (IDA); long-chain fatty acid import (IDA); long-chain fatty acid metabolic process (IDA); methyl-branched fatty acid metabolic process (IDA); small molecule metabolic process (TAS); very long-chain fatty acid catabolic process (IEA)
GO component: endoplasmic reticulum lumen (IDA); endoplasmic reticulum membrane (IDA); extracellular vesicular exosome (IDA); integral component of endoplasmic reticulum membrane (IDA); integral component of peroxisomal membrane (IDA); mitochondrion (IEA); peroxisomal membrane (IDA)
Domains: AMP-binding enzyme C-terminal domain; AMP-binding, conserved site; AMP-dependent synthetase/ligase